Regulon: LexA regulon
Organism: Arthrobacter aurescens TC1
Source: RegPrecise 3
Regulator type: Transcription factor
Regulation mode: repressor
Size: 10 genes in 5 operons
Method: comparative genomics reconstruction; positions are relative to the first gene's start codon
Biological process: SOS response
Effector: DNA damage
Regulator family: LexA
Regulator locus tag: AAur_1602
Regulog: LexA - Micrococcineae

Regulated operons:
Operon splB
  Site: TCGAACATACATTCGA at 11 (score 5.6)
  splB (AAur_1619): DNA repair photolyase
Operon lexA
  Sites: TAGAACACATATTCGA at -216 (score 5.5); TAGAACAAATGTTTGA at -149 (score 5)
  lexA (AAur_1602): SOS-response repressor and protease LexA (EC 3.4.21.88)
Operon uvrA-PF00702-PF01553-uvrC
  Site: TCGAAGAAGTTTTCGA at -29 (score 5.1)
  uvrA (AAur_2080): Excinuclease ABC, subunit A
  PF00702 (AAur_2081): Putative phosphatase, HAD family
  PF01553 (AAur_2082): Putative acyltransferase
  uvrC (AAur_2083): Excinuclease ABC, subunit C
Operon recA-recX
  Site: TCGAATATCTGTTCGG at -204 (score 5.4)
  recA (AAur_1594): Recombinase A
  recX (AAur_1595): Regulatory protein RecX
Operon Achl_2045-dnaE
  Site: TCGAACATACTTTCGA at -40 (score 5.5)
  Achl_2045 (AAur_2311): Conserved hypothetical protein
  dnaE (AAur_2310): DNA polymerase III alpha subunit (EC 2.7.7.7)
